# CALCR
Organism: Homo sapiens
Source: CellChatDB, pathway

Members (6):
1. ADM, CALCA, CALCB, CALCR, CALCRL, IAPP